Organism: Chlorobaculum parvum (strain DSM 263 / NCIMB 8327) (Chlorobium vibrioforme subsp. thiosulfatophilum)

Member: 7-cyano-7-deazaguanine synthase, gene queC (Cpar_1364), UniProt B3QPB3, EC 6.3.4.20
  7-carboxy-7-carbaguanine + NH4(+) + 2 ATP => 7-cyano-7-carbaguanine + 2 AMP + 2 diphosphate + 2 H(+) [RHEA:27982]
  7-carboxy-7-carbaguanine + ATP + H(+) => 7-carboxyadenylyl-7-carbaguanine + diphosphate [RHEA:85175]
  7-carboxyadenylyl-7-carbaguanine + NH4(+) => 7-amido-7-carbaguanine + AMP + 2 H(+) [RHEA:85179]
  7-amido-7-carbaguanine + ATP => 7-iminomethyladenylyl-7-carbaguanine + diphosphate [RHEA:85183]
  7-iminomethyladenylyl-7-carbaguanine => 7-cyano-7-carbaguanine + AMP + H(+) [RHEA:85187]
  Cofactors: Zn(2+)
  Function: Catalyzes the ATP-dependent conversion of 7-carboxy-7-deazaguanine (CDG) to 7-cyano-7-deazaguanine (preQ(0)).
  Evidence for the pathway: by sequence model

Pathway: 7-cyano-7-deazaguanine biosynthesis (purine metabolism) in Chlorobaculum parvum (strain DSM 263 / NCIMB 8327) (Chlorobium vibrioforme subsp. thiosulfatophilum).
